Curated chemical-gene interactions, Comparative Toxicogenomics Database
Organism: Danio rerio

Effects on cell and tissue processes:
- [Cadmium affects metabolic process] which results in increased abundance of the compound, in Intestines (PMID 39288879)
- [bisphenol F results in increased neurotransmitter metabolic process] which results in decreased abundance of the compound, in Brain (PMID 36030852)

Compound: Kynurenine (MeSH D007737)
